# flagellar protein FliJ
KEGG ortholog K02413
Symbol: fliJ

[Pathways]
Flagellar assembly (map02040)

[Functional classification]
KEGG Orthology (KO) > Brite Hierarchies > Protein families: signaling and cellular processes > Bacterial motility proteins
Bacterial motility proteins > Flagellar system > Flagellar assembly proteins > Type-III secretion

[Genes in model organisms]
Escherichia coli K-12 MG1655: fliJ
Bacillus subtilis subsp. subtilis 168: fliJ
Pseudomonas aeruginosa PAO1: fliJ

[Cross-references]
COG: COG2882

[References]
Vogler AP et al. Salmonella typhimurium mutants defective in flagellar filament regrowth and sequence similarity of FliI to F0F1, vacuolar, and archaebacterial ATPase subunits. J Bacteriol 173:3564-72 (1991) PMID:1646201
Stephens C et al. Identification of the fliI and fliJ components of the Caulobacter flagellar type III protein secretion system. J Bacteriol 179:5355-65 (1997) PMID:9286988
